mangostin
Oryctolagus cuniculus, Comparative Toxicogenomics Database, MeSH C021053

Effects on cell and tissue processes:
- mangostin results in increased negative regulation of ATPase-coupled calcium transmembrane transporter activity, in Myocardium, Sarcoplasmic Reticulum, Intracellular Membranes (PMID 28590578)
